MNXR201510: reaction in the MetaNetX namespace

Reaction: S-adenosyl-L-homocysteine (MNXM1102167) + 1-hexadecanoyl-2-(4Z,7Z,10Z,13Z,16Z,19Z-docosahexaenoyl)-sn-glycero-3-phospho-N-methylethanolamine (MNXM1376844) + H(+) (MNXM1) = S-adenosyl-L-methionine (MNXM1363767) + 1-hexadecanoyl-2-(4Z,7Z,10Z,13Z,16Z,19Z-docosahexaenoyl)-sn-glycero-3-phosphoethanolamine (MNXM71439)
Mass and charge balanced.
Compounds:
- S-adenosyl-L-homocysteine (MNXM1102167; chebi:57856), C14H20N6O5S, charge 0, SMILES NC1=NC=NC2=C1N=CN2[C@@H]1O[C@H](CSCC[C@H]([NH3+])C(=O)[O-])[C@@H](O)[C@H]1O
- 1-hexadecanoyl-2-(4Z,7Z,10Z,13Z,16Z,19Z-docosahexaenoyl)-sn-glycero-3-phospho-N-methylethanolamine (MNXM1376844; chebi:189861), C44H76NO8P, charge 0, SMILES CC/C=C\C/C=C\C/C=C\C/C=C\C/C=C\C/C=C\CCC(=O)O[C@H](COC(=O)CCCCCCCCCCCCCCC)COP(=O)([O-])OCC[NH2+]C
- H(+) (MNXM1; mnx:PROTON), H, charge 1, SMILES [H+]
- S-adenosyl-L-methionine (MNXM1363767; chebi:59789), C15H23N6O5S, charge 1, SMILES C[S+](CC[C@H]([NH3+])C(=O)[O-])C[C@H]1O[C@@H](N2C=NC3=C2N=CN=C3N)[C@H](O)[C@@H]1O
- 1-hexadecanoyl-2-(4Z,7Z,10Z,13Z,16Z,19Z-docosahexaenoyl)-sn-glycero-3-phosphoethanolamine (MNXM71439; chebi:78261), C43H74NO8P, charge 0, SMILES CC/C=C\C/C=C\C/C=C\C/C=C\C/C=C\C/C=C\CCC(=O)O[C@H](COC(=O)CCCCCCCCCCCCCCC)COP(=O)([O-])OCC[NH3+]

The same reaction in each source database:
- Rhea 70763: 1-hexadecanoyl-2-(4Z,7Z,10Z,13Z,16Z,19Z-docosahexaenoyl)-sn-glycero-3-phosphoethanolamine + S-adenosyl-L-methionine = 1-hexadecanoyl-2-(4Z,7Z,10Z,13Z,16Z,19Z-docosahexaenoyl)-sn-glycero-3-phospho-N-methylethanolamine + S-adenosyl-L-homocysteine + H(+)
